foxl1 (ZFIN:ZDB-GENE-040426-1181)
Organism: Danio rerio
Type: Gene Ontology causal activity model

Annotated activities:
- foxl1 has DNA-binding transcription factor activity [direct assay: PMID 16980626]
- foxl1 acts causally upstream of or within pectoral fin morphogenesis [mutant phenotype: PMID 16980626]
- foxl1 acts causally upstream of or within brain development [mutant phenotype: PMID 16980626]
- foxl1 acts causally upstream of or within negative regulation of DNA-templated transcription [direct assay: PMID 16980626]
- foxl1 acts causally upstream of or within camera-type eye development [mutant phenotype: PMID 16980626]
- foxl1 acts causally upstream of or within cartilage development [mutant phenotype: PMID 16980626]
Other statements:
- foxl1 (located in nucleus) [curator inference: PMID 16980626]